Prkar2b (MGI:MGI:97760)
Organism: Mus musculus
Type: Gene Ontology causal activity model

Annotated activities:
- Prkar2b has cAMP-dependent protein kinase regulator activity [direct assay: PMID 7775586]
- Prkar2b acts causally upstream of or within fatty acid metabolic process [mutant phenotype: PMID 8757131]
- Prkar2b acts causally upstream of or within learning [mutant phenotype: PMID 9570795]
Other statements:
- Prkar2b (located in ciliary base (part of fibroblast)) [direct assay: PMID 22007132]
- Prkar2b (located in ciliary base (part of mesenchymal stem cell; part of neural tube)) [direct assay: PMID 22007132]